Reaction: 2 a reduced ferredoxin [iron-sulfur] cluster + 2 H(+) + O2 + 1-(9Z-octadecenoyl)-2-hexadecanoyl-3-beta-D-galactosyl-sn-glycerol = 2 an oxidized ferredoxin [iron-sulfur] cluster + 18:1-16:1-MGDG + 2 H2O
Mass and charge balanced.
Compounds:
- a reduced ferredoxin [iron-sulfur] cluster (MNXM169; metacycM:Reduced-ferredoxins), Fe2S2*8, charge 1, SMILES [*][*][Fe+2]1([*][*])[S-2][Fe+3]([*][*])([*][*])[S-2]1
- H(+) (MNXM1; mnx:PROTON), H, charge 1, SMILES [H+]
- O2 (MNXM735438; chebi:15379), O2, charge 0, SMILES O=O
- 1-(9Z-octadecenoyl)-2-hexadecanoyl-3-beta-D-galactosyl-sn-glycerol (MNXM9557; chebi:90507), C43H80O10, charge 0, SMILES CCCCCCCC/C=C\CCCCCCCC(=O)OC[C@H](CO[C@@H]1O[C@H](CO)[C@H](O)[C@H](O)[C@H]1O)OC(=O)CCCCCCCCCCCCCCC
- an oxidized ferredoxin [iron-sulfur] cluster (MNXM178; metacycM:Oxidized-ferredoxins), Fe2S2*8, charge 2, SMILES [*][*][Fe+3]1([*][*])[S-2][Fe+3]([*][*])([*][*])[S-2]1
- 18:1-16:1-MGDG (MNXM7971; chebi:191330), C43H78O10, charge 0, SMILES CCCCCCCC/C=C\CCCCCCCC(=O)OC[C@H](CO[C@@H]1O[C@H](CO)[C@H](O)[C@H](O)[C@H]1O)OC(=O)CCCCC/C=C\CCCCCCCC
- H2O (WATER; mnx:WATER), H2O, charge 0, SMILES [H]O[H]

The same reaction in each source database:
- MetaCyc: 1-18:1-2-16:0-monogalactosyldiacylglycerol + dioxygen + 2 a reduced ferredoxin [iron-sulfur] cluster + 2 H+ => 1-18:1-2-16:1-monogalactosyldiacylglycerol + 2 H2O + 2 an oxidized ferredoxin [iron-sulfur] cluster

Names: palmitoyl-[glycerolipid] 7-desaturase
EC numbers: 1.14.19.42 (palmitoyl-[glycerolipid] 7-desaturase)
Source identifiers: MetaCyc RXN-1728
MetaNetX MNXR120807
